mmu-miR-291a-3p
Mus musculus, miRTarBase

Content: experimentally tested microRNA to target interactions; genes are those of the organism named

Repressed targets with strong evidence (2):
- Cdkn1a (cyclin dependent kinase inhibitor 1A): Luciferase reporter assay, qRT-PCR, Western blot (site CCTCAGACCTGAATAGCACTTT, ACCGTGGGTGTCAAAGCACTTA); PMID 18978791
- Pax6 (paired box 6): Luciferase reporter assay, qRT-PCR, Western blot (site AAAUGGCGGUUAGAAGCACUUC, AAAUGGCGGUUAGAAGCCAGUC); PMID 23843298

Weak evidence from HITS-CLIP, PMID 21258322 (61):
- Magt1 (magnesium transporter 1)
- Mau2 (MAU2 sister chromatid cohesion factor)
- Pwwp2a (PWWP domain containing 2A)
- Tmem245 (transmembrane protein 245)
- Npy1r (neuropeptide Y receptor Y1)
- Ercc4 (excision repair cross-complementing rodent repair deficiency, complementation group 4)
- Samd8 (sterile alpha motif domain containing 8)
- Tns4 (tensin 4)
- Dkc1 (dyskeratosis congenita 1, dyskerin)
- Usp45 (ubiquitin specific petidase 45)
- Ybey (ybeY metallopeptidase)
- Mpp7 (membrane protein, palmitoylated 7 (MAGUK p55 subfamily member 7))
- Lpl (lipoprotein lipase)
- Chic1 (cysteine-rich hydrophobic domain 1)
- Glyctk (glycerate kinase)
- Ppp2r3d (protein phosphatase 2 (formerly 2A), regulatory subunit B'', delta)
- Ca5b (carbonic anhydrase 5B)
- Elf1 (E74 like ETS transcription factor 1)
- Chek2 (checkpoint kinase 2)
- Hyal1 (hyaluronoglucosaminidase 1)
- Cxcl11 (chemokine (C-X-C motif) ligand 11)
- Trim56 (tripartite motif-containing 56)
- Nav1 (neuron navigator 1)
- Glrx2 (glutaredoxin 2)
- Tprkb (Tp53rk binding protein)
- Camk4 (calcium/calmodulin-dependent protein kinase IV)
- Mpv17 (MpV17 mitochondrial inner membrane protein)
- Kif5b (kinesin family member 5B)
- Emc8 (ER membrane protein complex subunit 8)
- Cntn2 (contactin 2)
- Hpgds (hematopoietic prostaglandin D synthase)
- Zfp607b (zinc finger protein 607B)
- Grm1 (glutamate receptor, metabotropic 1)
- Zfp882 (zinc finger protein 882)
- Mtif2 (mitochondrial translational initiation factor 2)
- A830018L16Rik (RIKEN cDNA A830018L16 gene)
- Chrnb4 (cholinergic receptor, nicotinic, beta polypeptide 4)
- Acat1 (acetyl-Coenzyme A acetyltransferase 1)
- Cd300a (CD300A molecule)
- Ddx11 (DEAD/H box helicase 11)
- Adarb1 (adenosine deaminase, RNA-specific, B1)
- Nol10 (nucleolar protein 10)
- Tmlhe (trimethyllysine hydroxylase, epsilon)
- Gad2 (glutamic acid decarboxylase 2)
- Ubxn2a (UBX domain protein 2A)
- Luc7l2 (LUC7-like 2 (S. cerevisiae))
- Slc6a2 (solute carrier family 6 (neurotransmitter transporter, noradrenalin), member 2)
- Anapc16 (anaphase promoting complex subunit 16)
- H2-T3 (histocompatibility 2, T region locus 3)
- Fbxl3 (F-box and leucine-rich repeat protein 3)
- Gabpb2 (GA repeat binding protein, beta 2)
- Hecw1 (HECT, C2 and WW domain containing E3 ubiquitin protein ligase 1)
- Asxl2 (ASXL transcriptional regulator 2)
- Ogdh (oxoglutarate (alpha-ketoglutarate) dehydrogenase (lipoamide))
- Nucleolin (nucleolin multifunctional protein)
- Abl2 (ABL proto-oncogene 2, non-receptor tyrosine kinase)
- Diaph2 (diaphanous related formin 2)
- Zfp866 (zinc finger protein 866)
- Mc1r (melanocortin 1 receptor)
- Il10rb (interleukin 10 receptor, beta)
- Stxbp4 (syntaxin binding protein 4)

Weak evidence from HITS-CLIP, PMID 23142080 (2):
- Fam168b (family with sequence similarity 168, member B)
- Galnt4 (polypeptide N-acetylgalactosaminyltransferase 4)

Weak evidence from HITS-CLIP, PMID 23597149 (2):
- Mup13 (major urinary protein 13)
- Mup7 (major urinary protein 7)

Weak evidence from HITS-CLIP, PMID 25083871 (4):
- Myl6b (myosin, light polypeptide 6B)
- Nfatc3 (nuclear factor of activated T cells, cytoplasmic, calcineurin dependent 3)
- Zbtb41 (zinc finger and BTB domain containing 41)
- Zfp568 (zinc finger protein 568)
